Target: OX2 receptor
Class: G protein-coupled receptor
Family: Orexin receptors
Genes: human HCRTR2; mouse Hcrtr2; rat Hcrtr2

Ligands:
Endogenous: orexin-A [HCRT|Hcrt|Hcrt] (agonist, full agonist; pEC50 6.5-10.0; human; PMID 9491897, 10498827, 12606634, 12702704, 11162621, 12208495, 18599270, 26582739, 27237973)
Endogenous: orexin-B [HCRT] (agonist, full agonist; pEC50 6.5-10.0; human; PMID 9491897, 10498827, 12606634, 12702704, 11162621, 12208495, 18599270)
Approved drug: oveporexton (agonist, selective; pEC50 8.6; human; PMID 39242684)
Approved drug: daridorexant (antagonist; pKB 9.2; dog; PMID 34415378)
Approved drug: daridorexant (antagonist; pKB 8.9-9.1; human; PMID 31860301, 28663311)
Approved drug: daridorexant (antagonist; pKB 8.8; rat; PMID 28663311)
Approved drug: fazamorexant (antagonist, non-selective; pIC50 7.4; human)
Approved drug: lemborexant (antagonist; pKi 9.3; human; PMID 31860301)
Approved drug: lemborexant (antagonist; pKi 8.5; human; PMID 25953512)
Approved drug: suvorexant (antagonist; pKB 9.2; rat; PMID 28663311)
Approved drug: suvorexant (antagonist; pKi 9.4; human; PMID 28663311)
Approved drug: suvorexant (antagonist; pKi 9.0; rat; PMID 28663311)
Approved drug: suvorexant (antagonist; pKB 9.5; human; PMID 28663311)
Approved drug: suvorexant (antagonist; pKi 8.9-9.5; human; PMID 20565075, 24376396, 23692283, 31860301)
Approved drug: suvorexant (antagonist; pKB 8.3; mouse; PMID 28663311)
Approved drug: vornorexant (antagonist; pIC50 8.9; human; PMID 32482533)
(R)-YNT-3708 (agonist; pEC50 6.8; human; PMID 37043436)
Nag 26 (agonist, selective; pEC50 5.2-7.8; human; PMID 26267383, 30194937, 28507129)
RTOXA-43 (agonist, non-selective; pEC50 7.6; human)
T-516 (agonist, full agonist, selective; pEC50 8.4; human; PMID 31654653)
YNT-185 (agonist, full agonist, selective; pEC50 7.6; human; PMID 26267383, 28507129)
[3H]T-516 (agonist, selective; pKd 7.3; human; PMID 31654653)
[Ala11, D-Leu15]orexin-B (agonist, full agonist, selective; pEC50 7.6-9.9; human; PMID 12467628, 21362456)
alixorexton (agonist; pEC50 7.0; human)
compound 1 [PMID: 33547286] (agonist, full agonist, selective; pEC50 8.3; human; PMID 33547286)
danavorexton (agonist, full agonist, selective; pEC50 8.3; human; PMID 31654653)
firazorexton (agonist; pEC50 7.0; human; PMID 37001988)
firazorexton (agonist; pEC50 7.4; human; PMID 37001988)
firazorexton (agonist; pKd 7.0; human; PMID 37001988)
firazorexton (agonist, selective; pEC50 7.7; human; PMID 37001988)
ACT-335827 (antagonist; pKB 6.3; human; PMID 23589487)
ACT-462206 (antagonist; pKi 9.2; human; PMID 31860301)
ACT-462206 (antagonist; pKB 8.6; human; PMID 25147058)
CVN45502 (antagonist; pKi 4.7; human; PMID 36411386)
Cp-1 (antagonist; pKi 9.1; human; 36-fold selective pro-OX2; PMID 19542319)
EMPA (antagonist, selective; pKi 8.4-9.2; human; 790–3500-fold selective pro-OX2; PMID 19751316, 19542319, 31860301)
HTL6641 (antagonist; pKi 8.6; human)
HTL6641 (antagonist; pKi 8.3; human; PMID 31860301)
JH112 (antagonist; pKi 7.3; human; PMID 32669442)
JNJ-10397049 (antagonist; pKB 8.3; human; PMID 15261275)
JNJ-10397049 (antagonist; pKB 7.7; human; PMID 21679703)
JNJ-10397049 (antagonist, selective; pKi 7.7-8.4; human; 500–630-fold selective pro-OX2; PMID 15261275)
LSN2424100 (antagonist, selective; pKi 8.4; human; PMID 24478625)
MK-1064 (antagonist; pKi 9.1; dog; PMID 24376006, 35589803)
MK-1064 (antagonist; pKi 8.7; rat; PMID 24376006, 35589803)
MK-1064 (antagonist; pKi 9.0; mouse; PMID 24376006, 35589803)
MK-1064 (antagonist, selective; pKi 9.3; human; 3000-fold selective pro-OX2; PMID 24376006)
MK-3697 (antagonist; pKi 9.0; dog; PMID 35589803)
MK-3697 (antagonist; pKi 9.0; human; PMID 35589803)
MK-3697 (antagonist, selective; pKi 9.0; human; PMID 25248679)
MK-3697 (antagonist; pKi 8.8; mouse; PMID 35589803)
MK-3697 (antagonist; pKi 8.7; rat; PMID 35589803)
SB-334867 (antagonist; pKi 5.2; human; PMID 19751316)
SB-334867 (antagonist, selective; pKi 5.2-6.3; human; PMID 11459658, 19542319, 23692283, 25583879)
SB-334867 (antagonist; pKB 6.3; human; PMID 19542319)
SB-408124 (antagonist; pKB 6.0; human; PMID 25583879)
SB-408124 (antagonist, selective; pKi 5.7; human; PMID 19542319)
SB-408124 (antagonist; pKi 5.0; human; PMID 25583879)
SB-649868 (antagonist; pKi 8.9-9.8; human; PMID 20565075, 24376396)
SB-649868 (antagonist; pKB 9.6; human; PMID 24376396)
SB-649868 (antagonist; pKB 9.7; rat; PMID 24376396)
SB-649868 (antagonist; pKB 8.8; mouse; PMID 24376396)
SB-674042 (antagonist; pKi 6.5; human; PMID 19751316)
SB-674042 (antagonist; pKB 6.9; human; PMID 19751316)
SB-674042 (antagonist; pKi 6.9; human; PMID 14691055)
TCS 1102 (antagonist; pKB 8.8-9.7; human; PMID 18207395, 30194937)
TCS-OX2-29 (antagonist; pKi 6.9-7.5; human; PMID 14643355, 23692283)
[3H]-TCS 1102 (antagonist; pKd 9.0; human; PMID 24376396)
[3H]-almorexant (antagonist; pKd 8.9-9.8; human; PMID 19542319, 20404073)
[3H]Cp-1 (antagonist, selective; pKd 9.2-9.4; human; PMID 19542319)
[3H]EMPA (antagonist, selective; pKd 8.6-9.0; human; PMID 19751316, 20404073, 35589803)
[3H]SB-674042 (antagonist, selective; pKd 6.9; human; PMID 14691055, 19542319)
almorexant (antagonist; pKi 8.6-9.4; human; PMID 19751316, 19542319, 20404073, 28663311)
almorexant (antagonist; pKB 8.2; mouse; PMID 24376396)
almorexant (antagonist; pKB 8.9; rat; PMID 24376396)
almorexant (antagonist; pKB 8.9; human; PMID 24376396)
almorexant (antagonist; pKB 9.3; rat; PMID 28663311)
compound 11 [PMID: 15261275] (antagonist, selective; pKi 8.3; human; PMID 15261275)
filorexant (antagonist; pKi 9.7; human; PMID 31860301)
filorexant (antagonist; pKB 8.2; mouse; PMID 24376396)
filorexant (antagonist; pKB 9.6; rat; PMID 24376396)
filorexant (antagonist; pKB 9.7; human; PMID 24376396)
filorexant (antagonist; pKi 8.9-9.1; human; PMID 20565075, 22019562, 24376396)
seltorexant (antagonist; pKB 8.0; rat; PMID 26177655)
seltorexant (antagonist; pKB 8.8; human; PMID 26177655)
seltorexant (antagonist, selective; pKi 8.1; rat; PMID 26177655)
seltorexant (antagonist, selective; pKi 8.0; human; 70–320-fold selective pro-OX2; PMID 26177655)
[125I]orexin A (human, mouse, rat) (human; Useful working concentration sub nM–low nM.; PMID 9491897, 26582739, 25132134)

Rank order of potency: orexin-A = orexin-B (Human)
Rank order of potency: orexin-A = orexin-B (Mouse)
Rank order of potency: orexin-A = orexin-B (Rat)